Drugs treat VaD through regulating the Nrf2/HO-1 signaling pathway
Pharmacological Treatment of Vascular Dementia: A Molecular Mechanism Perspective. Huang Kuang, et al. Aging Dis. 2021 Feb;12(1):308-326. PMC7801279, F1

Drugs treat VaD through regulating the Nrf2/HO-1 signaling pathway. The Nrf2/HO-1 pathway plays an essential role in inhibiting the oxidative stress in the targets of treatment of VaD. In the case of oxidative stress, Nrf2 is released from the Keap1-Nrf2 complex, transferred from the cytoplasm to the nucleus, and binds to the AREs, promoting the expression of HO-1 and other antioxidant enzymes such as SOD, GSH, and CAT. These antioxidant substances could promote free radical scavenging and exert antioxidant and neuroprotective effects on VaD. Resveratrol, chitosan, DM and PNC could up-regulate the expression of Nrf2, initiating the Nrf2/HO-1 pathway, thus inhibiting the oxidative damage and alleviating the cognitive deficits of VaD. ERK phosphorylation is the core pathway implicated in the activation of Nrf2. Edaravone could enhance the expression of ERK1/2 and then activate the Nrf2/HO-1 pathway, exerting neuroprotective effects on VaD.

Candidate Mus musculus genes, from OCR of the figure and alias matching: dm, Keap1, Cat
